Text mining of the figure suggests these Homo sapiens genes: VEGFB, IL1B, IGF2, MTOR

Caption: Various factors activated by fluid shear stress (FSS) can induce tumor cells metastasis. FSS stimulation upregulates a series of cytokines or mechanosensitive molecules, such as IGF-2, VEGF and Cav-1, activating PI3K/AKT, c-Jun and NF-kB pathway and promoting invasion and metastasis; FSS can also combine integrin receptors, activating the ROCK-LIMK-cofilin signaling axis, inducing nuclear translocation of YAP1 and promoting invasion and metastasis.
Paper: Fluid shear stress and tumor metastasis. Qiong Huang, et al. Am J Cancer Res. 2018;8(5):763-777. PMC5992512, F3
Pathway figure: Various factors activated by fluid shear stress (FSS) can induce tumor cells metastasis
